Curated chemical-gene interactions, Comparative Toxicogenomics Database (part 4 of 8)
Organism: Mus musculus

- [lard co-treated with the compound co-treated with Dietary Sucrose co-treated with Fructose co-treated with Glucose co-treated with Glyphosate] results in increased expression of H2-M3 mRNA (PMID 37567420)
- [lard co-treated with the compound co-treated with Dietary Sucrose co-treated with Fructose co-treated with Glucose co-treated with Glyphosate] results in increased expression of H2-Q5 mRNA (PMID 37567420)
- [lard co-treated with the compound co-treated with Dietary Sucrose co-treated with Fructose co-treated with Glucose co-treated with Glyphosate] results in increased expression of H2-Q7 mRNA (PMID 37567420)
- [lard co-treated with the compound co-treated with Dietary Sucrose co-treated with Fructose co-treated with Glucose co-treated with Glyphosate] results in increased expression of H2-T10 mRNA (PMID 37567420)
- [lard co-treated with the compound co-treated with Dietary Sucrose co-treated with Fructose co-treated with Glucose] results in decreased expression of HALR1 mRNA (PMID 37567420)
- [lard co-treated with the compound co-treated with Dietary Sucrose co-treated with Fructose co-treated with Glucose co-treated with 2,4-Dichlorophenoxyacetic Acid] results in increased expression of HAMP mRNA (PMID 37567420)
- [lard co-treated with the compound co-treated with Dietary Sucrose co-treated with Fructose co-treated with Glucose co-treated with 2,4-Dichlorophenoxyacetic Acid] results in increased expression of HAPLN1 mRNA (PMID 37567420)
- [lard co-treated with the compound co-treated with Dietary Sucrose co-treated with Fructose co-treated with Glucose] results in increased expression of HAVCR1 mRNA (PMID 37567420)
- [lard co-treated with the compound co-treated with Dietary Sucrose co-treated with Fructose co-treated with Glucose co-treated with Herbicides] results in decreased expression of HC mRNA (PMID 37567420)
- [lard co-treated with the compound co-treated with Dietary Sucrose co-treated with Fructose co-treated with Glucose] results in increased expression of HC mRNA (PMID 37567420)
- [lard co-treated with the compound co-treated with Dietary Sucrose co-treated with Fructose co-treated with Glucose] results in increased expression of HCAR2 mRNA (PMID 37567420)
- [lard co-treated with the compound co-treated with Dietary Sucrose co-treated with Fructose co-treated with Glucose co-treated with 2,4-Dichlorophenoxyacetic Acid] results in decreased expression of HCRT mRNA (PMID 37567420)
- [lard co-treated with the compound co-treated with Dietary Sucrose co-treated with Fructose co-treated with Glucose] results in decreased expression of HDC mRNA (PMID 37567420)
- [lard co-treated with the compound co-treated with Dietary Sucrose co-treated with Fructose co-treated with Glucose] results in increased expression of HECTD2OS mRNA (PMID 37567420)
- [lard co-treated with the compound co-treated with Dietary Sucrose co-treated with Fructose co-treated with Glucose co-treated with 2,4-Dichlorophenoxyacetic Acid] results in increased expression of HHIPL1 mRNA (PMID 37567420)
- [lard co-treated with the compound co-treated with Dietary Sucrose co-treated with Fructose co-treated with Glucose co-treated with Herbicides] results in decreased expression of HIPK4 mRNA (PMID 37567420)
- [lard co-treated with the compound co-treated with Dietary Sucrose co-treated with Fructose co-treated with Glucose co-treated with Glyphosate] results in increased expression of HK3 mRNA (PMID 37567420)
- Plant Preparations inhibits the reaction [the compound results in increased expression of HMGCR mRNA] (PMID 23900008)
- [lard co-treated with the compound co-treated with Dietary Sucrose co-treated with Fructose co-treated with Glucose co-treated with Glyphosate] results in increased expression of HMMR mRNA (PMID 37567420)
- [lard co-treated with the compound co-treated with Dietary Sucrose co-treated with Fructose co-treated with Glucose co-treated with 2,4-Dichlorophenoxyacetic Acid] results in increased expression of HMOX1 mRNA (PMID 37567420)
- [lard co-treated with the compound co-treated with Dietary Sucrose co-treated with Fructose co-treated with Glucose co-treated with Herbicides] results in decreased expression of HOXA2 mRNA (PMID 37567420)
- [lard co-treated with the compound co-treated with Dietary Sucrose co-treated with Fructose co-treated with Glucose] results in increased expression of HP mRNA (PMID 37567420)
- [lard co-treated with the compound co-treated with Dietary Sucrose co-treated with Fructose co-treated with Glucose] results in decreased expression of HRG mRNA (PMID 37567420)
- [lard co-treated with the compound co-treated with Dietary Sucrose co-treated with Fructose co-treated with Glucose] results in decreased expression of HS6ST2 mRNA (PMID 37567420)
- [lard co-treated with the compound co-treated with Dietary Sucrose co-treated with Fructose co-treated with Glucose co-treated with 2,4-Dichlorophenoxyacetic Acid] results in decreased expression of HSF2BP mRNA (PMID 37567420)
- [lard co-treated with the compound co-treated with Dietary Sucrose co-treated with Fructose co-treated with Glucose] results in decreased expression of HSPA1L mRNA (PMID 37567420)
- [lard co-treated with the compound co-treated with Dietary Sucrose co-treated with Fructose co-treated with Glucose] results in increased expression of HTRA3 mRNA (PMID 37567420)
- [lard co-treated with the compound co-treated with Dietary Sucrose co-treated with Fructose co-treated with Glucose] results in decreased expression of HYAL4 mRNA (PMID 37567420)
- [lard co-treated with the compound co-treated with Dietary Sucrose co-treated with Fructose co-treated with Glucose] results in increased expression of HYDIN mRNA (PMID 37567420)
- [lard co-treated with the compound co-treated with Dietary Sucrose co-treated with Fructose co-treated with Glucose] results in decreased expression of IDI1 mRNA (PMID 37567420)
- [lard co-treated with the compound co-treated with Dietary Sucrose co-treated with Fructose co-treated with Glucose co-treated with Glyphosate] results in increased expression of IFI204 mRNA (PMID 37567420)
- [lard co-treated with the compound co-treated with Dietary Sucrose co-treated with Fructose co-treated with Glucose] results in increased expression of IFI205 mRNA (PMID 37567420)
- [lard co-treated with the compound co-treated with Dietary Sucrose co-treated with Fructose co-treated with Glucose co-treated with Glyphosate] results in increased expression of IFI206 mRNA (PMID 37567420)
- [lard co-treated with the compound co-treated with Dietary Sucrose co-treated with Fructose co-treated with Glucose co-treated with Glyphosate] results in increased expression of IFI27L2A mRNA (PMID 37567420)
- [lard co-treated with the compound co-treated with Dietary Sucrose co-treated with Fructose co-treated with Glucose co-treated with Glyphosate] results in increased expression of IFI47 mRNA (PMID 37567420)
- [lard co-treated with the compound co-treated with Dietary Sucrose co-treated with Fructose co-treated with Glucose co-treated with Glyphosate] results in increased expression of IFIT1 mRNA (PMID 37567420)
- [lard co-treated with the compound co-treated with Dietary Sucrose co-treated with Fructose co-treated with Glucose co-treated with Glyphosate] results in increased expression of IFIT2 mRNA (PMID 37567420)
- [lard co-treated with the compound co-treated with Dietary Sucrose co-treated with Fructose co-treated with Glucose co-treated with Glyphosate] results in increased expression of IFIT3 mRNA (PMID 37567420)
- [lard co-treated with the compound co-treated with Dietary Sucrose co-treated with Fructose co-treated with Glucose co-treated with Glyphosate] results in increased expression of IFIT3B mRNA (PMID 37567420)
- [lard co-treated with the compound co-treated with Dietary Sucrose co-treated with Fructose co-treated with Glucose co-treated with Glyphosate] results in increased expression of IFITM7 mRNA (PMID 37567420)
- [lard co-treated with the compound co-treated with Dietary Sucrose co-treated with Fructose co-treated with Glucose] results in decreased expression of IFITM7 mRNA (PMID 37567420)
- [lard co-treated with the compound co-treated with Dietary Sucrose co-treated with Fructose co-treated with Glucose] results in decreased expression of IGF2BP1 mRNA (PMID 37567420)
- [lard co-treated with the compound co-treated with Dietary Sucrose co-treated with Fructose co-treated with Glucose co-treated with 2,4-Dichlorophenoxyacetic Acid] results in increased expression of IGFN1 mRNA (PMID 37567420)
- [lard co-treated with the compound co-treated with Dietary Sucrose co-treated with Fructose co-treated with Glucose co-treated with Glyphosate] results in decreased expression of IGHM mRNA (PMID 37567420)
- [lard co-treated with the compound co-treated with Dietary Sucrose co-treated with Fructose co-treated with Glucose co-treated with 2,4-Dichlorophenoxyacetic Acid] results in increased expression of IGHV10-1 mRNA (PMID 37567420)
- [lard co-treated with the compound co-treated with Dietary Sucrose co-treated with Fructose co-treated with Glucose co-treated with Herbicides] results in increased expression of IGHV1-20 mRNA (PMID 37567420)
- [lard co-treated with the compound co-treated with Dietary Sucrose co-treated with Fructose co-treated with Glucose co-treated with Herbicides] results in increased expression of IGHV1-36 mRNA (PMID 37567420)
- [lard co-treated with the compound co-treated with Dietary Sucrose co-treated with Fructose co-treated with Glucose] results in decreased expression of IGHV1-54 mRNA (PMID 37567420)
- [lard co-treated with the compound co-treated with Dietary Sucrose co-treated with Fructose co-treated with Glucose co-treated with 2,4-Dichlorophenoxyacetic Acid] results in increased expression of IGHV1-58 mRNA (PMID 37567420)
- [lard co-treated with the compound co-treated with Dietary Sucrose co-treated with Fructose co-treated with Glucose co-treated with Herbicides] results in increased expression of IGHV1-64 mRNA (PMID 37567420)
- [lard co-treated with the compound co-treated with Dietary Sucrose co-treated with Fructose co-treated with Glucose co-treated with Glyphosate] results in increased expression of IGHV1-74 mRNA (PMID 37567420)
- [lard co-treated with the compound co-treated with Dietary Sucrose co-treated with Fructose co-treated with Glucose] results in decreased expression of IGHV1-76 mRNA (PMID 37567420)
- [lard co-treated with the compound co-treated with Dietary Sucrose co-treated with Fructose co-treated with Glucose co-treated with 2,4-Dichlorophenoxyacetic Acid] results in increased expression of IGHV1-80 mRNA (PMID 37567420)
- [lard co-treated with the compound co-treated with Dietary Sucrose co-treated with Fructose co-treated with Glucose] results in decreased expression of IGHV1-80 mRNA (PMID 37567420)
- [lard co-treated with the compound co-treated with Dietary Sucrose co-treated with Fructose co-treated with Glucose co-treated with Herbicides] results in increased expression of IGHV3-1 mRNA (PMID 37567420)
- [lard co-treated with the compound co-treated with Dietary Sucrose co-treated with Fructose co-treated with Glucose co-treated with 2,4-Dichlorophenoxyacetic Acid] results in increased expression of IGHV5-9-1 mRNA (PMID 37567420)
- [lard co-treated with the compound co-treated with Dietary Sucrose co-treated with Fructose co-treated with Glucose co-treated with 2,4-Dichlorophenoxyacetic Acid] results in increased expression of IGHV7-1 mRNA (PMID 37567420)
- [lard co-treated with the compound co-treated with Dietary Sucrose co-treated with Fructose co-treated with Glucose] results in decreased expression of IGHV7-1 mRNA (PMID 37567420)
- [lard co-treated with the compound co-treated with Dietary Sucrose co-treated with Fructose co-treated with Glucose co-treated with 2,4-Dichlorophenoxyacetic Acid] results in decreased expression of IGKV1-133 mRNA (PMID 37567420)
- [lard co-treated with the compound co-treated with Dietary Sucrose co-treated with Fructose co-treated with Glucose] results in decreased expression of IGKV1-135 mRNA (PMID 37567420)
- [lard co-treated with the compound co-treated with Dietary Sucrose co-treated with Fructose co-treated with Glucose co-treated with Glyphosate] results in increased expression of IGKV14-100 mRNA (PMID 37567420)
- [lard co-treated with the compound co-treated with Dietary Sucrose co-treated with Fructose co-treated with Glucose] results in decreased expression of IGKV14-100 mRNA (PMID 37567420)
- [lard co-treated with the compound co-treated with Dietary Sucrose co-treated with Fructose co-treated with Glucose co-treated with 2,4-Dichlorophenoxyacetic Acid] results in increased expression of IGKV15-103 mRNA (PMID 37567420)
- [lard co-treated with the compound co-treated with Dietary Sucrose co-treated with Fructose co-treated with Glucose co-treated with 2,4-Dichlorophenoxyacetic Acid] results in increased expression of IGKV1-88 mRNA (PMID 37567420)
- [lard co-treated with the compound co-treated with Dietary Sucrose co-treated with Fructose co-treated with Glucose] results in increased expression of IGKV2-112 mRNA (PMID 37567420)
- [lard co-treated with the compound co-treated with Dietary Sucrose co-treated with Fructose co-treated with Glucose] results in decreased expression of IGKV3-12 mRNA (PMID 37567420)
- [lard co-treated with the compound co-treated with Dietary Sucrose co-treated with Fructose co-treated with Glucose co-treated with Herbicides] results in increased expression of IGKV3-5 mRNA (PMID 37567420)
- [lard co-treated with the compound co-treated with Dietary Sucrose co-treated with Fructose co-treated with Glucose co-treated with Glyphosate] results in increased expression of IGKV3-7 mRNA (PMID 37567420)
- [lard co-treated with the compound co-treated with Dietary Sucrose co-treated with Fructose co-treated with Glucose] results in decreased expression of IGKV4-53 mRNA (PMID 37567420)
- [lard co-treated with the compound co-treated with Dietary Sucrose co-treated with Fructose co-treated with Glucose co-treated with Glyphosate] results in decreased expression of IGKV4-55 mRNA (PMID 37567420)
- [lard co-treated with the compound co-treated with Dietary Sucrose co-treated with Fructose co-treated with Glucose co-treated with Glyphosate] results in increased expression of IGKV4-57 mRNA (PMID 37567420)
- [lard co-treated with the compound co-treated with Dietary Sucrose co-treated with Fructose co-treated with Glucose co-treated with Glyphosate] results in increased expression of IGKV4-61 mRNA (PMID 37567420)
- [lard co-treated with the compound co-treated with Dietary Sucrose co-treated with Fructose co-treated with Glucose] results in decreased expression of IGKV4-61 mRNA (PMID 37567420)
- [lard co-treated with the compound co-treated with Dietary Sucrose co-treated with Fructose co-treated with Glucose co-treated with Herbicides] results in increased expression of IGKV4-63 mRNA (PMID 37567420)
- [lard co-treated with the compound co-treated with Dietary Sucrose co-treated with Fructose co-treated with Glucose co-treated with Herbicides] results in increased expression of IGKV4-70 mRNA (PMID 37567420)
- [lard co-treated with the compound co-treated with Dietary Sucrose co-treated with Fructose co-treated with Glucose] results in decreased expression of IGKV4-70 mRNA (PMID 37567420)
- [lard co-treated with the compound co-treated with Dietary Sucrose co-treated with Fructose co-treated with Glucose co-treated with 2,4-Dichlorophenoxyacetic Acid] results in increased expression of IGKV4-86 mRNA (PMID 37567420)
- [lard co-treated with the compound co-treated with Dietary Sucrose co-treated with Fructose co-treated with Glucose] results in decreased expression of IGKV4-90 mRNA (PMID 37567420)
- [lard co-treated with the compound co-treated with Dietary Sucrose co-treated with Fructose co-treated with Glucose co-treated with 2,4-Dichlorophenoxyacetic Acid] results in increased expression of IGKV5-45 mRNA (PMID 37567420)
- [lard co-treated with the compound co-treated with Dietary Sucrose co-treated with Fructose co-treated with Glucose] results in decreased expression of IGKV6-23 mRNA (PMID 37567420)
- [lard co-treated with the compound co-treated with Dietary Sucrose co-treated with Fructose co-treated with Glucose] results in decreased expression of IGKV6-25 mRNA (PMID 37567420)
- [lard co-treated with the compound co-treated with Dietary Sucrose co-treated with Fructose co-treated with Glucose co-treated with 2,4-Dichlorophenoxyacetic Acid] results in increased expression of IGKV6-32 mRNA (PMID 37567420)
- [lard co-treated with the compound co-treated with Dietary Sucrose co-treated with Fructose co-treated with Glucose co-treated with 2,4-Dichlorophenoxyacetic Acid] results in increased expression of IGKV8-24 mRNA (PMID 37567420)
- [lard co-treated with the compound co-treated with Dietary Sucrose co-treated with Fructose co-treated with Glucose co-treated with Herbicides] results in increased expression of IGLC2 mRNA (PMID 37567420)
- [lard co-treated with the compound co-treated with Dietary Sucrose co-treated with Fructose co-treated with Glucose co-treated with Herbicides] results in increased expression of IGLV1 mRNA (PMID 37567420)
- [lard co-treated with the compound co-treated with Dietary Sucrose co-treated with Fructose co-treated with Glucose] results in increased expression of IGLV2 mRNA (PMID 37567420)
- [lard co-treated with the compound co-treated with Dietary Sucrose co-treated with Fructose co-treated with Glucose co-treated with Glyphosate] results in increased expression of IGTP mRNA (PMID 37567420)
- [lard co-treated with the compound co-treated with Dietary Sucrose co-treated with Fructose co-treated with Glucose co-treated with 2,4-Dichlorophenoxyacetic Acid] results in increased expression of IIGP1 mRNA (PMID 37567420)
- [lard co-treated with the compound co-treated with Dietary Sucrose co-treated with Fructose co-treated with Glucose co-treated with 2,4-Dichlorophenoxyacetic Acid] results in increased expression of IL12B mRNA (PMID 37567420)
- [lard co-treated with the compound co-treated with Dietary Sucrose co-treated with Fructose co-treated with Glucose] results in decreased expression of IL12RB2 mRNA (PMID 37567420)
- [lard co-treated with the compound co-treated with Dietary Sucrose co-treated with Fructose co-treated with Glucose co-treated with Glyphosate] results in increased expression of IL18RAP mRNA (PMID 37567420)
- [lard co-treated with the compound co-treated with Dietary Sucrose co-treated with Fructose co-treated with Glucose] results in decreased expression of IL18RAP mRNA (PMID 37567420)
- [Silver Compounds results in increased susceptibility to [Dietary Fats co-treated with the compound]] which results in increased expression of IL1B mRNA (PMID 34601004)
- [lard co-treated with the compound co-treated with Dietary Sucrose co-treated with Fructose co-treated with Glucose] results in increased expression of IL1RN mRNA (PMID 37567420)
- [lard co-treated with the compound co-treated with Dietary Sucrose co-treated with Fructose co-treated with Glucose co-treated with Glyphosate] results in increased expression of IL27 mRNA (PMID 37567420)
- [lard co-treated with the compound co-treated with Dietary Sucrose co-treated with Fructose co-treated with Glucose] results in decreased expression of IL31RA mRNA (PMID 37567420)
- 14-hydroxydocosahexaenoic acid inhibits the reaction [[Dietary Fats co-treated with the compound] promotes the reaction [Silver Compounds results in increased expression of IL6 mRNA]] (PMID 34601004)
- 14-hydroxydocosahexaenoic acid inhibits the reaction [[Dietary Fats co-treated with the compound] promotes the reaction [Silver Compounds results in increased expression of IL6 protein]] (PMID 34601004)
- 14-hydroxydocosahexaenoic acid inhibits the reaction [[Silver Compounds results in increased susceptibility to [Dietary Fats co-treated with the compound]] which results in increased expression of IL6 mRNA] (PMID 34601004)
- 14-hydroxydocosahexaenoic acid inhibits the reaction [[Silver Compounds results in increased susceptibility to [Dietary Fats co-treated with the compound]] which results in increased expression of IL6 protein] (PMID 34601004)
- 17-hydroxy-4,7,10,13,15,19-docosahexaenoic acid inhibits the reaction [[Dietary Fats co-treated with the compound] promotes the reaction [Silver Compounds results in increased expression of IL6 mRNA]] (PMID 34601004)
- 17-hydroxy-4,7,10,13,15,19-docosahexaenoic acid inhibits the reaction [[Dietary Fats co-treated with the compound] promotes the reaction [Silver Compounds results in increased expression of IL6 protein]] (PMID 34601004)
- 17-hydroxy-4,7,10,13,15,19-docosahexaenoic acid inhibits the reaction [[Silver Compounds results in increased susceptibility to [Dietary Fats co-treated with the compound]] which results in increased expression of IL6 mRNA] (PMID 34601004)
- 17-hydroxy-4,7,10,13,15,19-docosahexaenoic acid inhibits the reaction [[Silver Compounds results in increased susceptibility to [Dietary Fats co-treated with the compound]] which results in increased expression of IL6 protein] (PMID 34601004)
- 18(R)-hydroxyeicosapentaenoic acid inhibits the reaction [[Dietary Fats co-treated with the compound] promotes the reaction [Silver Compounds results in increased expression of IL6 mRNA]] (PMID 34601004)
- 18(R)-hydroxyeicosapentaenoic acid inhibits the reaction [[Dietary Fats co-treated with the compound] promotes the reaction [Silver Compounds results in increased expression of IL6 protein]] (PMID 34601004)
- 18(R)-hydroxyeicosapentaenoic acid inhibits the reaction [[Silver Compounds results in increased susceptibility to [Dietary Fats co-treated with the compound]] which results in increased expression of IL6 mRNA] (PMID 34601004)
- 18(R)-hydroxyeicosapentaenoic acid inhibits the reaction [[Silver Compounds results in increased susceptibility to [Dietary Fats co-treated with the compound]] which results in increased expression of IL6 protein] (PMID 34601004)
- [Dietary Fats co-treated with the compound co-treated with Dietary Sucrose co-treated with Fructose co-treated with Ethanol] results in increased expression of IL6 protein (PMID 37271273)
- [Dietary Fats co-treated with the compound co-treated with Dietary Sucrose co-treated with Fructose] results in increased expression of IL6 protein (PMID 37271273)
- [Dietary Fats co-treated with the compound] promotes the reaction [Silver Compounds results in increased expression of IL6 mRNA] (PMID 34601004)
- [Dietary Fats co-treated with the compound] promotes the reaction [Silver Compounds results in increased expression of IL6 protein] (PMID 34601004)
- [Silver Compounds results in increased susceptibility to [Dietary Fats co-treated with the compound]] which results in increased expression of IL6 mRNA (PMID 34601004)
- [Silver Compounds results in increased susceptibility to [Dietary Fats co-treated with the compound]] which results in increased expression of IL6 protein (PMID 34601004)
- [the compound co-treated with Dietary Fats] results in increased expression of INS1 protein (PMID 30208301)
- trigonelline inhibits the reaction [[the compound co-treated with Dietary Fats] results in increased expression of INS1 protein] (PMID 30208301)
- [lard co-treated with the compound co-treated with Dietary Sucrose co-treated with Fructose co-treated with Glucose] results in increased expression of IP6K3 mRNA (PMID 37567420)
- [lard co-treated with the compound co-treated with Dietary Sucrose co-treated with Fructose co-treated with Glucose co-treated with Glyphosate] results in increased expression of IRF1 mRNA (PMID 37567420)
- [lard co-treated with the compound co-treated with Dietary Sucrose co-treated with Fructose co-treated with Glucose co-treated with Glyphosate] results in increased expression of IRF7 mRNA (PMID 37567420)
- [lard co-treated with the compound co-treated with Dietary Sucrose co-treated with Fructose co-treated with Glucose co-treated with Glyphosate] results in increased expression of IRGM1 mRNA (PMID 37567420)
- [lard co-treated with the compound co-treated with Dietary Sucrose co-treated with Fructose co-treated with Glucose co-treated with Glyphosate] results in increased expression of IRGM2 mRNA (PMID 37567420)
- [lard co-treated with the compound co-treated with Dietary Sucrose co-treated with Fructose co-treated with Glucose co-treated with 2,4-Dichlorophenoxyacetic Acid] results in decreased expression of ISLR2 mRNA (PMID 37567420)
- [lard co-treated with the compound co-treated with Dietary Sucrose co-treated with Fructose co-treated with Glucose co-treated with 2,4-Dichlorophenoxyacetic Acid] results in increased expression of ISM2 mRNA (PMID 37567420)
- [lard co-treated with the compound co-treated with Dietary Sucrose co-treated with Fructose co-treated with Glucose] results in decreased expression of ISM2 mRNA (PMID 37567420)
- [lard co-treated with the compound co-treated with Dietary Sucrose co-treated with Fructose co-treated with Glucose] results in decreased expression of ITIH2 mRNA (PMID 37567420)
- [lard co-treated with the compound co-treated with Dietary Sucrose co-treated with Fructose co-treated with Glucose] results in decreased expression of IZUMO1 mRNA (PMID 37567420)
- [lard co-treated with the compound co-treated with Dietary Sucrose co-treated with Fructose co-treated with Glucose] results in decreased expression of KCNG1 mRNA (PMID 37567420)
- [lard co-treated with the compound co-treated with Dietary Sucrose co-treated with Fructose co-treated with Glucose co-treated with Herbicides] results in decreased expression of KCNG3 mRNA (PMID 37567420)
- [lard co-treated with the compound co-treated with Dietary Sucrose co-treated with Fructose co-treated with Glucose co-treated with Herbicides] results in increased expression of KCNH1 mRNA (PMID 37567420)
- [lard co-treated with the compound co-treated with Dietary Sucrose co-treated with Fructose co-treated with Glucose] results in decreased expression of KCNH1 mRNA (PMID 37567420)
- [lard co-treated with the compound co-treated with Dietary Sucrose co-treated with Fructose co-treated with Glucose] results in increased expression of KCNH6 mRNA (PMID 37567420)
- [lard co-treated with the compound co-treated with Dietary Sucrose co-treated with Fructose co-treated with Glucose co-treated with 2,4-Dichlorophenoxyacetic Acid] results in increased expression of KCNIP2 mRNA (PMID 37567420)
- [lard co-treated with the compound co-treated with Dietary Sucrose co-treated with Fructose co-treated with Glucose co-treated with 2,4-Dichlorophenoxyacetic Acid] results in decreased expression of KCNMA1 mRNA (PMID 37567420)
- [lard co-treated with the compound co-treated with Dietary Sucrose co-treated with Fructose co-treated with Glucose] results in decreased expression of KCNMB3 mRNA (PMID 37567420)
- [lard co-treated with the compound co-treated with Dietary Sucrose co-treated with Fructose co-treated with Glucose co-treated with Glyphosate] results in decreased expression of KCTD8 mRNA (PMID 37567420)
- [lard co-treated with the compound co-treated with Dietary Sucrose co-treated with Fructose co-treated with Glucose co-treated with Herbicides] results in increased expression of KIF19B mRNA (PMID 37567420)
- [lard co-treated with the compound co-treated with Dietary Sucrose co-treated with Fructose co-treated with Glucose] results in decreased expression of KIF20B mRNA (PMID 37567420)
- [lard co-treated with the compound co-treated with Dietary Sucrose co-treated with Fructose co-treated with Glucose co-treated with Glyphosate] results in decreased expression of KIF27 mRNA (PMID 37567420)
- [lard co-treated with the compound co-treated with Dietary Sucrose co-treated with Fructose co-treated with Glucose co-treated with Glyphosate] results in increased expression of KIF4 mRNA (PMID 37567420)
- [lard co-treated with the compound co-treated with Dietary Sucrose co-treated with Fructose co-treated with Glucose co-treated with Glyphosate] results in increased expression of KLK1B4 mRNA (PMID 37567420)
- [lard co-treated with the compound co-treated with Dietary Sucrose co-treated with Fructose co-treated with Glucose] results in increased expression of KLRD1 mRNA (PMID 37567420)
- [lard co-treated with the compound co-treated with Dietary Sucrose co-treated with Fructose co-treated with Glucose co-treated with Glyphosate] results in increased expression of KLRG1 mRNA (PMID 37567420)
- [lard co-treated with the compound co-treated with Dietary Sucrose co-treated with Fructose co-treated with Glucose co-treated with Glyphosate] results in increased expression of KNL1 mRNA (PMID 37567420)

Compound: Cholesterol, Dietary (MeSH D002791)
